MNXR196131: 5-fluorouridine:phosphate alpha-D-ribosyltransferase

Reaction: alpha-D-ribose 1-phosphate (MNXM1103205) + 5-fluorouracil (MNXM1368741) = 5-fluorouridine (MNXM6921) + phosphate (MNXM9)
Mass and charge balanced.
EC numbers: 2.4.2.3 (uridine phosphorylase); 2.4.2.4 (thymidine phosphorylase)

The same reaction in each source database:
- KEGG R08229 (5-fluorouridine:phosphate alpha-D-ribosyltransferase): 5-FU + alpha-D-Ribose 1-phosphate <=> 5-Fluorouridine + Orthophosphate
- SABIO-RK 10164: Phosphate + 5-Fluorouridine = D-Ribose 1-phosphate + 5-FU
